Psychosine (cpd01205) in ModelSEED biochemistry

formula C24H48NO7, charge 1, mass 462.0; SMILES CCCCCCCCCCCCC/C=C/[C@@H](O)[C@@H]([NH3+])CO[C@@H]1O[C@H](CO)[C@H](O)[C@H](O)[C@H]1O; InChIKey HHJTWTPUPVQKNA-PIIMIWFASA-O

Synonyms: (2S,3R,4E)-1-(beta-D-galactopyranosyloxy)-3-hydroxyoctadec-4-en-2-aminium; (2S,3R,4E)-2-amino-3-hydroxyoctadec-4-en-1-yl beta-D-galactopyranoside; (2S,3R,4E)-3-hydroxy-1-{[(2R,3R,4S,5R,6R)-3,4,5-trihydroxy-6-(hydroxymethyl)oxan-2-yl]oxy}octadec-4-en-2-aminium; 1-O-beta-D-galactosylsphingosine; 1-beta-D-galactosphingosine; O-galactosylsphingosine; Galactosylsphingosine; O-Galactosylsphingosine

KEGG C01747; MetaCyc PSYCHOSINE; ChEBI 57934

Formed in:
- UDP-galactose + Sphingoid <=> UDP + H+ + Psychosine (rxn01413, EC 2.4.1.23)
- Adenosine 3-5-bisphosphate + H+ + Psychosine sulfate => 3-phosphoadenylylsulfate + Psychosine (rxn02628, EC 2.8.2.13)
- Sphingoid + UDP-D-galactopyranose <=> UDP + H+ + Psychosine (rxn47619, EC 2.4.1.23)
Consumed in:
- H2O + Psychosine <=> Galactose + Sphingoid (rxn51823)